Glycerophospholipids
Mus musculus, Comparative Toxicogenomics Database, MeSH D020404

Effects on cell and tissue processes:
- [Paraquat results in increased glycerophospholipid biosynthetic process] which results in increased abundance of Glycerophospholipids, in Mesencephalon (PMID 36108500)
- [[perfluorohexanesulfonic acid co-treated with Dietary Fats co-treated with Dietary Carbohydrates] affects glycerophospholipid metabolic process] which affects the abundance of Glycerophospholipids, in Serum (PMID 32991729)
- [Quartz affects glycerophospholipid metabolic process] which affects the abundance of Glycerophospholipids metabolite, in Lung (PMID 36477571)
